hypothetical protein (PA1688)

Organism: Pseudomonas aeruginosa PAO1
Location: Cytoplasmic Membrane
General function: biosynthetic process
Specific function: strictosidine synthase activity